RHEA:59384: 4-amino-L-phenylalanine + 2-oxoglutarate = 3-(4-aminophenyl)pyruvate + L-glutamate

Left side:
- 4-amino-L-phenylalanine [4-amino-L-phenylalanine zwitterion]: CHEBI:143072; formula C9H12N2O2, charge 0; SMILES Nc1ccc(C[C@H]([NH3+])C(=O)[O-])cc1
- 2-oxoglutarate [2-oxoglutarate(2−)]: CHEBI:16810; formula C5H4O5, charge -2; SMILES O=C([O-])CCC(=O)C(=O)[O-]
Right side:
- 3-(4-aminophenyl)pyruvate: CHEBI:143071; formula C9H8NO3, charge -1; SMILES Nc1ccc(CC(=O)C(=O)[O-])cc1
- L-glutamate [L-glutamate(1−)]: CHEBI:29985; formula C5H8NO4, charge -1; SMILES [NH3+][C@@H](CCC(=O)[O-])C(=O)[O-]
Reaction SMILES (left to right): NC1=CC=C(C[C@H]([NH3+])C(=O)[O-])C=C1.O=C([O-])CCC(=O)C(=O)[O-]>>NC1=CC=C(CC(=O)C(=O)[O-])C=C1.[NH3+][C@@H](CCC(=O)[O-])C(=O)[O-]
Status: approved, chemically balanced.
Cross-references: MetaCyc RXN-20194

Literature: PMID:30241531
